Possible Homo sapiens genes, matched automatically to the figure's text: SLC3A2, GPX4, MTOR

Caption: Iron metabolism and ferroptosis in laryngeal squamous cell carcinoma (LSCC). Iron uptake sustains tumor cell proliferation and biosynthetic processes, supporting DNA synthesis, mitochondrial function, and metabolic activity. At the same time, expansion of the intracellular labile Fe2+ pool promotes Fenton reactions, reactive oxygen species (ROS) generation, and lipid peroxidation, ultimately triggering ferroptotic cell death. LSCC cells counteract ferroptosis through the activation of antioxidant and nutrient-sensing pathways, including glutathione peroxidase 4 (GPX4), the cystine/glutamate antiporter subunit SLC3A2, and mTOR signaling, thereby preserving redox balance and promoting tumor survival
Paper: Metabolism and Metabolic Reprogramming in Laryngeal Squamous Cell Carcinoma. Barbara Verro, et al. Biomedicines. 2026 May;14(5). PMC13203446, F4
Pathway figure: Iron metabolism and ferroptosis in laryngeal squamous cell carcinoma (LSCC)
